MNXR168389: farnesoate epoxidase

Reaction: reduced [NADPH--hemoprotein reductase] (MNXM1090405) + (2E,6E)-farnesoate (MNXM735429) + O2 (MNXM735438) = oxidized [NADPH--hemoprotein reductase] (MNXM1090406) + juvenile hormone III carboxylate (MNXM3627) + H2O (WATER)
Not balanced or not checked.
Compounds:
- reduced [NADPH--hemoprotein reductase] (MNXM1090405; rheaG:11964)
- (2E,6E)-farnesoate (MNXM735429; chebi:83276), C15H23O2, charge -1, SMILES CC(C)=CCC/C(C)=C/CC/C(C)=C/C(=O)[O-]
- O2 (MNXM735438; chebi:15379), O2, charge 0, SMILES O=O
- oxidized [NADPH--hemoprotein reductase] (MNXM1090406; rheaG:11965)
- juvenile hormone III carboxylate (MNXM3627; chebi:83274), C15H23O3, charge -1, SMILES C/C(=C\C(=O)[O-])CC/C=C(\C)CC[C@H]1OC1(C)C
- H2O (WATER; mnx:WATER), H2O, charge 0, SMILES [H]O[H]
EC numbers: 1.14.14.128 (farnesoate epoxidase)

The same reaction in each source database:
- Rhea 43724: (2E,6E)-farnesoate + reduced [NADPH--hemoprotein reductase] + O2 = juvenile hormone III carboxylate + oxidized [NADPH--hemoprotein reductase] + H2O + H(+)
